EC 1.1.1.98: (R)-2-hydroxy-fatty-acid dehydrogenase

Reaction catalysed:
- (R)-2-hydroxyoctadecanoate + NAD(+) = 2-oxooctadecanoate + NADH + H(+)
Other names: D-2-hydroxy fatty acid dehydrogenase
Class: Oxidoreductases (EC 1.-.-.-) > Acting on the CH-OH group of donors (EC 1.1.-.-) > With NAD(+) or NADP(+) as acceptor (EC 1.1.1.-)
Rhea reactions: (R)-2-hydroxyoctadecanoate + NAD(+) = 2-oxooctadecanoate + NADH + H(+) (RHEA:15949)
